Scg3
Organism: Mus musculus
Protein name: Secretogranin-3

Receptors in cell-cell communication lists:
NONE: listed by Yuzwa 2016